Pathway figure: Flowchart of exploring the mechanism of Huang-Lian-Jie-Du decoction (HLJDD) in treating pneumonia
Paper: Decoding the Mechanism of Huanglian Jiedu Decoction in Treating Pneumonia Based on Network Pharmacology and Molecular Docking. Xianhai Li, et al. Front Cell Dev Biol. 2021;9:638366. PMC7930397, F1

Caption: Flowchart of exploring the mechanism of Huang-Lian-Jie-Du decoction (HLJDD) in treating pneumonia. The active ingredients of HLJDD and their potential targets were predicted from different databases. The relevant targets of pneumonia were collected from seven different databases. The intersections of the active ingredient targets and the disease targets were regarded as common targets. The pivotal active ingredients were obtained through a common targets–active ingredients network analysis. The overlapping pathways were obtained through pathway enrichment analysis of the disease targets and common targets. We used the Cytohubba plug-in to select hub genes in the common targets. Finally, the pivotal active ingredients, overlapping pathways, and the hub genes were analyzed to explore the mechanisms of HLJDD in treating pneumonia. The one-way arrow indicates the relationship of progressive and the two-way arrow indicates the relationship of intersections.
